EC 1.2.1.16: succinate-semialdehyde dehydrogenase [NAD(P)+] (BRENDA) (part 1 of 3)
Synonyms: 3-sulfopropanal dehydrogenase, ALDH, BADH, BsSSADH, dehydrogenase, succinate semialdehyde (nicotinamide adenine dinucleotide (phosphate)), GabD dehydrogenase, GabD1, gapN-2, NAD(P)+-coupled 3-sulfopropanal dehydrogenase, NAD(P)+-dependent benzaldehyde dehydrogenase, NAD(P)+-dependent succinate semialdehyde dehydrogenase, NAD(P)+-dependent succinic semialdehyde dehydrogenase, NAD(P)-dependent benzaldehyde dehydrogenase, NAD+/NADP+-dependent benzaldehyde dehydrogenase, NAD+/NADP+-dependent SSADH, SpSSADH, SSADH, SSADH-II, SSDH, SSO1842, ST0064, succinate semialdehyde dehydrogenase, succinate semialdehyde dehydrogenase (nicotinamide adenine dinucleotide (phosphate)), succinate-semialdehyde dehydrogenase, succinate-semialdehyde dehydrogenase (NAD(P)), succinate-semialdehyde dehydrogenase (NAD(P)+), succinic semialdehyde dehydrogenase, succinic semialdehyde:NAD(P)+ oxidoreductase, sulfopropanal dehydrogenase, YneI
BRENDA pathways: acetyl CoA biosynthesis; degradation of pentoses; glutamate and glutamine metabolism; octane oxidation
KEGG pathways: Alanine, aspartate and glutamate metabolism; Aminobenzoate degradation; Ascorbate and aldarate metabolism; Butanoate metabolism; Microbial metabolism in diverse environments; Naphthalene degradation; Nicotinate and nicotinamide metabolism; Pentose and glucuronate interconversions; Tyrosine metabolism; beta-Alanine metabolism
MetaCyc pathways: 3-chlorotoluene degradation II; 4-aminobutanoate degradation I; 4-aminobutanoate degradation II; 4-aminobutanoate degradation III; 4-aminobutanoate degradation IV; 4-hydroxyphenylacetate degradation; D-arabinose degradation III; D-galactarate degradation II; D-galacturonate degradation II; D-glucarate degradation II; D-glucuronate degradation II; D-xylose degradation III; D-xylose degradation V; GABA shunt I; GABA shunt II; L-arabinose degradation III; L-lyxonate degradation; N-methylpyrrolidone degradation; TCA cycle IV (2-oxoglutarate decarboxylase); homotaurine degradation; mandelate degradation I; nicotine degradation I (pyridine pathway); nicotine degradation II (pyrrolidine pathway); octane oxidation; trans-4-hydroxy-L-proline degradation II

Nirenberg, M.W.; Jakoby, W.B. Enzymatic utilization of gamma-hydroxybutyric acid (1960), J. Biol. Chem., 235, 954-960.
Organisms: Pseudomonas sp.
Protein: constitutive
Substrates and products: succinate semialdehyde + NADP+ + H2O -> succinate + NADPH + H+
Cofactors: NAD+; NADP+ (reduces NAD+ at one-twelfth the rate of NADP+)
Inhibitors (-): potassium arsenite (75% inhibition, concentration 2 mM)
pH optimum: 9-9.5
Storage: 3°C or -15°C, overnight, 100% loss of activity, without mercaptoethanol
Purification: DEAE-cellulose chromatography

Ramos, F.; El Guezzar, M.; Grenson, M.; Wiame, J.M. Mutations affecting the enzymes involved in the utilization of 4-aminobutyric acid as nitrogen source by the yeast Saccharomyces cerevisiae (1985), Eur. J. Biochem., 149, 401-404.
Organisms: Saccharomyces cerevisiae
Natural substrates and products: succinate semialdehyde + NADP+ + H2O -> succinate + NADPH + H+ (pathway for utilization of 4-aminobutyric acid as nitrogen source for Saccharomyces cerevisiae)
Substrates and products: succinate semialdehyde + NAD+ + H2O <=> succinate + NADH + H+; succinate semialdehyde + NADP+ + H2O -> succinate + NADPH + H+
Cofactors: NAD+ (2.5fold better activity than with NADP+ at 0.2 mM concentration); NADP+
Activators (+): 2-mercaptoethanol (reactivation of purified enzyme preparation); dithiothreitol (reactivation of purified enzyme preparation)
Inhibitors (-): succinate semialdehyde (concentration above 0.1 mM)
KM: 0.017 mM for succinate semialdehyde; 0.45 mM for NAD+
Specific activity: 0.0017 µmol/min/mg (wild type, value below, NH4+ used as N-source or uga2 mutant unable to grow on 4-aminobutyric acid, glutamate and 4-aminobutyric acid used as N-source); 0.0025 µmol/min/mg (wild type, glutamate used as N-source); 0.0033 µmol/min/mg (uga3 mutant unable to grow on 4-aminobutyric acid, glutamate and 4-aminobutyric acid used as N-source); 0.075 µmol/min/mg (wild type, NH4+ and 4-aminobutyric acid used as N-source); 0.125 µmol/min/mg (uga1 mutant unable to grow on 4-aminobutyric acid, glutamate and 4-aminobutyric acid used as N-source); 0.38 µmol/min/mg (wild type, glutamate and 4-aminobutyric acid used as N-source); 0.5-0.66 µmol/min/mg (wild type, 4-aminobutyric acid used as N-source)
pH optimum: 8.4
Purification: polyanionic resin Polyanion S1-HR5/5

Sanchez, M.; Fernandez, J.; Martin, M.; Gibello, A.; Garrido-Pertierra, A. Purification and properties of two succinic semialdehyde dehydrogenases from Klebsiella pneumoniae (1989), Biochim. Biophys. Acta, 990, 225-231.
Organisms: Klebsiella pneumoniae
Protein: M5a1 strain and mutant M5a18
Natural substrates and products: succinate semialdehyde + NADP+ + H2O -> succinate + NADPH + H+ (implicated in 4-hydroxyphenylacetic acid and gamma-aminobutyric acid catabolism)
Substrates and products: succinate semialdehyde + NAD+ + H2O -> succinate + NADH + 2 H+; succinate semialdehyde + NADP+ + H2O -> succinate + NADPH + H+; succinate semialdehyde + NADP+ + H2O -> succinate + NADPH + 2 H+
Cofactors: NAD+; NADP+ (specific for); NADP+ (20% of the activity with NAD+)
Metals and ions: bivalent kations such as Mg2+, Mn2+, Ca2+ or Fe2+ are not required
Activators (+): dithiothreitol (activator and stabilizer); dithiothreitol (activation and stabilization, maximum activity at 25 mM)
Inhibitors (-): NADPH
KM: 0.033 mM for NAD+ (pH 7.8, 30°C); 0.04 mM for succinate semialdehyde; 0.054 mM for succinate semialdehyde (pH 7.8, 30°C); 0.154 mM for NADP+ (pH 7.8, 30°C); 0.25 mM for NADP+
Specific activity: 0.06 µmol/min/mg (4-hydroxyphenylacetic acid and glucose used as carbon source, NH3 used as N-source); 0.07 µmol/min/mg (succinate used as carbon source, NH3 used as N-source); 0.073 µmol/min/mg (nutrient broth used as carbon source, NADP-dependent form); 0.075 µmol/min/mg (glycerol used as carbon source, NH3 used as N-source); 0.078 µmol/min/mg (glycerol used as carbon source, 4-aminobutyric acid used as N-source); 0.08 µmol/min/mg (4-hydroxyphenylacetic acid used as carbon source, NH3 used as N-source); 0.085 µmol/min/mg (4-aminobutyric acid used as carbon source, NH3 used as N-source); 0.091 µmol/min/mg (4-hydroxyphenylacetic acid, glucose and cAMP used as carbon source, NH3 used as N-source); 0.13 µmol/min/mg (4-hydroxyphenylacetic acid and cAMP used as carbon source, NH3 used as N-source); 8.5 µmol/min/mg (pH 7.8, 30°C)
Expression: expression is induced by exogenous succinic semialdehyde
Subunits: tetramer (4 * 59000, SDS-PAGE)
Molecular weight: 59000 Da (4 * 59000, SDS-PAGE); 275000 Da (gel filtration); 300000 Da (gel filtration)
pH optimum: 7.5-7.8
Purification: chromatography on Sephacryl S-300, DEAE-Sephacel and Sepharose 4B

Donelly, M.I.; Cooper, R.A.; Eur. J. Biochem. 113, 555-561 (1981) Succinic semialdehyde dehydrogenases of Escherichia coli: their role in the degradation of p-hydroxyphenylacetate and gamma-aminobutyrate
Organisms: Escherichia coli
Protein: wild type strain B and mutant able to grow on gamma-aminobutyrate as sole C- and N-source
Natural substrates and products: succinate semialdehyde + NADP+ + H2O -> succinate + NADPH + H+ (involved in the degradation of gamma-aminobutyrate); succinate semialdehyde + NADP+ + H2O -> succinate + NADPH + H+ (implicated in 4-hydroxyphenylacetic acid and gamma-aminobutyric acid catabolism)
Substrates and products: succinate semialdehyde + NADP+ + H2O -> succinate + NADPH + H+
Cofactors: NADP+ (specific for)
Activators (+): 4-aminobutyric acid (induction)
Specific activity: 0.021 µmol/min/mg (wild type, succinate used as C-source, gamma-aminobutyrate and NH3 used as N-source); 0.023 µmol/min/mg (wild type, succinate used as C-source and proline used as N-source); 0.026 µmol/min/mg (wild type, succinate used as C-source and NH3 used as N-source); 0.034 µmol/min/mg (wild type, 4-hydroxyphenylacetate used as C-source and NH3 used as N-source); 0.089 µmol/min/mg (mutant, glucose used as C-source and NH3 used as N-source); 0.097 µmol/min/mg (mutant, succinate used as C-source and NH3 used as N-source); 0.105 µmol/min/mg (wild type, succinate used as C-source and gamma-aminobutyrate used as N-source); 0.319 µmol/min/mg (mutant, gamma-aminobutyrate used as C-source and NH3 used as N-source); 0.351 µmol/min/mg (mutant, succinate used as C-source and gamma-aminobutyrate used as N-source); 0.395 µmol/min/mg (mutant, glucose used as C-source and gamma-aminobutyrate used as N-source); 0.408 µmol/min/mg (mutant, gamma-aminobutyrate used as C-source and as N-source)
Molecular weight: 200000 Da (gel filtration)
Thermal stability: 50 °C (75% activity after 2 min)

Blakley, E.R. The catabolism of L-tyrosine by an Arthrobacter sp. (1977), Can. J. Microbiol., 23, 1128-1139.
Organisms: Arthrobacter sp., Arthrobacter sp. PRL W15
Natural substrates and products: succinate semialdehyde + NADP+ + H2O -> succinate + NADPH + H+ (degradation of 3,4-dihydroxyphenylacetate in Arthrobacter sp.) [Arthrobacter sp., Arthrobacter sp. PRL W15]
Substrates and products: succinate semialdehyde + NADP+ + H2O -> succinate + NADPH + H+ [Arthrobacter sp., Arthrobacter sp. PRL W15]
Cofactors: NAD+ (rate with NADP+ is about twice that with NAD+, crude extract) [Arthrobacter sp.]; NADP+ (rate with NADP+ is about twice that with NAD+, crude extract) [Arthrobacter sp.]

Jakoby, W.B. Enzymes of gamma-aminobutyrate metabolism (bacterial) (1962), Methods Enzymol., 5, 765-778.
Organisms: Pseudomonas fluorescens
Substrates and products: beta-hydroxysuccinic semialdehyde + NADP+ + H2O -> beta-hydroxysuccinate + NADPH + H+; succinate semialdehyde + NADP+ + H2O -> succinate + NADPH + H+
Cofactors: NAD+ (NADP+ is about 8.2 times as active as NAD+); NADP+ (NADP+ is 8.2 times as active as NAD+)
Inhibitors (-): glyoxylate (competitive inhibitor); malonic semialdehyde (competitive inhibitor); potassium arsenite (50% inhibition, concentration 0.4 mM)
pH optimum: 8.5
pH stability: 6.5-7.1 (highest stability)
Storage: 2°C, pH 7.0, 10% loss of activity per week

Tokunaga, M.; Nakano, Y.; Kitaoka, S. Separation and properties of the NAD-linked and NADP-linked isozymes of succinic semialdehyde dehydrogenase in Euglena gracilis z (1976), Biochim. Biophys. Acta, 429, 55-62.
Organisms: Euglena gracilis
Substrates and products: malonic semialdehyde + NADP+ + H2O -> malonate + NADPH + H+ (hydrolyzed at 8.7% the rate of succinate semialdehyde); succinate semialdehyde + NADP+ + H2O -> succinate + NADPH + H+
Cofactors: NADP+ (specific for)
Metals and ions: K+ (slight activation)
Activators (+): sulfhydryl reagents (beta-mercaptoethanol and dithiotreitol activate)
Inhibitors (-): 5,5'-dithiobis(2-nitrobenzoate); glyoxylate; N-ethylmaleimide; p-chloromercuribenzoate; potassium phosphate buffer; Zn2+
KM: 0.038 mM for NADP+; 1.06 mM for succinate semialdehyde
Specific activity: 7.94 µmol/min/mg
Molecular weight: 150000 Da (gel filtration)
pH optimum: 8.7
pH range: 7.5-9.5
Temperature optimum: 35-45 °C
Thermal stability: 60 °C (up to, in presence of 30% glycerol)
Stability: ethyleneglycol, 30%, stabilizes; glycerol, 30%, stabilizes
Storage: 5°C, complete inactivation after 2 days
Purification: ammonium sulfate fractionation and DEAE-cellulose

Dover, S.; Halpern, Y.S.; FEBS Lett. 37, 207-211 (1973) Novel type of catabolite repression in the pathway of gamma-aminobutyrate breakdown in Escherichia coli K-12
Organisms: Escherichia coli
Natural substrates and products: succinate semialdehyde + NADP+ + H2O -> succinate + NADPH + H+ (implicated in 4-hydroxyphenylacetic acid and gamma-aminobutyric acid catabolism)
Substrates and products: succinate semialdehyde + NADP+ + H2O -> succinate + NADPH + H+

Yambe, R.; Hukui, T.; Tuboi, S. Succinate semialdehyde dehydrogenase of Rhodopseudomonas spheroides which is active with both NADP+ and NAD+ (1971), J. Biochem., 70, 243-247.
Organisms: Cereibacter sphaeroides
Substrates and products: succinate semialdehyde + NAD+ + H2O <=> succinate + NADH + H+; succinate semialdehyde + NADP+ + H2O -> succinate + NADPH + H+
Cofactors: NAD+ (enzyme is active both with NADP+ and NAD+, Vmax with NAD+ is considerably larger than that obtained with NADP+); NADP+ (enzyme is active both with NADP+ and NAD+, Vmax with NAD+ is considerably larger than that obtained with NADP+)
Activators (+): sulfhydryl reagents
KM: 0.06 mM for NADP+; 0.16-0.18 mM for succinate semialdehyde (either with NAD+ or with NADP+); 0.8 mM for NAD+
Specific activity: 8.5 µmol/min/mg
pH optimum: 9.7 (NAD+); 9.9 (NADP+)
pH range: 8.7-10.6 (with NAD+, at pH 8.7: 45% of activity maximum, at pH 10.6: about 50% of activity maximum); 8.7-10.9 (with NADP+, at pH 8.7: about 30% of activity maximum, at pH 10.9: about 65% of activity maximum)
Purification: column chromatography on DEAE-cellulose, Sephadex G-200 and DEAE-Sephadex

Padmanabhan, R.; Tchen, T.T. Nicotinamide adenine dinucleotide and nicotinamide adenine dinucleotide phosphate-linked succinic semialdehyde dehydrogenases in a Pseudonomas species (1969), J. Bacteriol., 100, 398-402.
Organisms: Pseudomonas sp.
Protein: constitutive
Substrates and products: succinate semialdehyde + NADP+ + H2O -> succinate + NADPH + H+
Specific activity: 0.023 µmol/min/mg (putrescine and glucose used as C-source and N-source); 0.026 µmol/min/mg (casamino acids used as C-source and N-source); 0.028 µmol/min/mg (bis(3-aminopropyl)-amine used as C-source and N-source); 0.029 µmol/min/mg (spermidine used as C-source and N-source); 0.03 µmol/min/mg (bis(3-aminopropyl)-amine and glucose, glucose and NH3 or ribose and NH3 used as C-source and N-source); 0.032 µmol/min/mg (gamma-aminobutyric acid and glucose used as C-source and N-source); 0.033 µmol/min/mg (spermidine and glucose used as C-source and N-source); 0.035 µmol/min/mg (gamma-aminobutyric acid used as C-source and N-source); 0.038 µmol/min/mg (putrescine used as C-source and N-source); 0.045 µmol/min/mg (gamma-hydroxybutyric acid and NH3 used as C-source and N-source)

Jakoby, W.B.; Scott, E.M. Aldehyde oxidation III. Succinic semialdehyde dehydrogenase (1959), J. Biol. Chem., 234, 937-940.
Organisms: Pseudomonas fluorescens
Substrates and products: succinate semialdehyde + NADP+ + H2O => succinate + NADPH + H+
Cofactors: NAD+ (NADP+ is about 8.2 times as active as NAD+); NADP+ (NADP+ is 8.2 times as active as NAD+)
Activators (+): 2-mercaptoethanol (convenient source of exogenous mercaptan, 5 mM); cysteine; glutathione
Inhibitors (-): glyoxylate; malonic semialdehyde; potassium arsenite
pH optimum: 8.5
pH range: 7-9.3 (at pH 7.0 and 9.3: about 30% of activity maximum)
pH stability: 6.5-7.1 (highest stability)
Storage: 2°C, pH 7.0, 10% loss of activity per week

Sims, K.L.; Davis, G.A. Subcellular distribution of succinate-semialdehyde dehydrogenase in rat brain (1973), Eur. J. Biochem., 35, 450-453.
Organisms: Rattus norvegicus, Rattus norvegicus Sprague-Dawley
Protein: Sprague-Dawley strain [Rattus norvegicus, Rattus norvegicus Sprague-Dawley]
Natural substrates and products: succinate semialdehyde + NADP+ + H2O -> succinate + NADPH + H+ (involved in the degradation of gamma-aminobutyrate) [Rattus norvegicus, Rattus norvegicus Sprague-Dawley]
Substrates and products: succinate semialdehyde + NADP+ + H2O -> succinate + NADPH + H+ [Rattus norvegicus, Rattus norvegicus Sprague-Dawley]
Inhibitors (-): 5,5-dipropylpentanoate [Rattus norvegicus]; dipropylacetate [Rattus norvegicus]; p-Hydroxybenzaldehyde [Rattus norvegicus]
Localisation: mitochondrion [Rattus norvegicus]; synaptosome [Rattus norvegicus]
Source tissue: brain [Rattus norvegicus]
Thermal stability: 2 °C (substancial progressive loss of activity, sucrose fractions) [Rattus norvegicus]; 25 °C (substancial progressive loss of activity, sucrose fractions) [Rattus norvegicus]

Maitre, M.; Ossola, L.; Mandel, P. In vitro studies into the effect of inhibition of rat brain succinic semialdehyde dehydrogenase on GABA synthesis and degradation (1976), FEBS Lett., 72(1), 53-57.
Organisms: Rattus norvegicus, Rattus norvegicus Wistar
Protein: Wistar strain [Rattus norvegicus, Rattus norvegicus Wistar]
Substrates and products: succinate semialdehyde + NADP+ + H2O -> succinate + NADPH + H+ [Rattus norvegicus, Rattus norvegicus Wistar]
Source tissue: brain [Rattus norvegicus]

Walsh, J.M.; Clark, J.B. Studies on the control of 4-aminobutyrate metabolism in synaptosomal and free rat brain mitochondria (1976), Biochem. J., 160, 147-157.
Organisms: Rattus norvegicus, Rattus norvegicus Wistar
Protein: Wistar strain [Rattus norvegicus, Rattus norvegicus Wistar]
Substrates and products: succinate semialdehyde + NAD+ + H2O <=> succinate + NADH + H+ [Rattus norvegicus, Rattus norvegicus Wistar]; succinate semialdehyde + NADP+ + H2O -> succinate + NADPH + H+ [Rattus norvegicus, Rattus norvegicus Wistar]
Cofactors: NAD+ [Rattus norvegicus]
KM: 1.4 mM for succinate semialdehyde (synaptosomes) [Rattus norvegicus]; 1.5 mM for succinate semialdehyde (mitochondria of non-synaptic origin) [Rattus norvegicus]; 9.4 mM for NAD+ (mitochondria of non-synaptic origin) [Rattus norvegicus]; 17 mM for NAD+ (synaptosomes) [Rattus norvegicus]
Localisation: mitochondrion (of non-synaptic origin) [Rattus norvegicus]; synaptosome [Rattus norvegicus]
Source tissue: brain [Rattus norvegicus]
Purification: chromatography on Celite 535 [Rattus norvegicus]

Metzer, E.; Levitz, R.; Halpern, Y.S. Isolation and properties of Escherichia coli K-12 mutants impaired in the utilization of gamma-aminobutyrate (1979), J. Bacteriol., 137, 111-1118.
Organisms: Escherichia coli
Natural substrates and products: succinate semialdehyde + NADP+ + H2O -> succinate + NADPH + H+ (involved in the degradation of gamma-aminobutyrate)
Substrates and products: succinate semialdehyde + NADP+ + H2O -> succinate + NADPH + H+
Cofactors: NADP+
Specific activity: 0.036 µmol/min/mg (CS101A strain, unable to utilize 4-aminobutyrate as N-source); 0.731 µmol/min/mg (CS101G2 strain, unable to utilize 4-aminobutyrate as N-source); 0.797 µmol/min/mg (S-5 strain, unable to utilize 4-aminobutyrate as N-source); 1.012 µmol/min/mg (S-9 strain, unable to utilize 4-aminobutyrate as N-source); 1.023 µmol/min/mg (L-18 strain, unable to utilize 4-aminobutyrate as N-source); 1.038 µmol/min/mg (D-8 strain, unable to utilize 4-aminobutyrate as N-source); 1.08 µmol/min/mg (M-20 strain, unable to utilize 4-aminobutyrate as N-source); 1.264 µmol/min/mg (CS101B strain, able to utilize 4-aminobutyrate as N-source)

Vissers, S.; Andre, B.; Muyldermans, F.; Grenson, M. Positive and negative regulatory elements control the expression of the UGA4 gene coding for the inducible 4-aminobutyric-acid-specific permease in Saccharomyces cerevisiae (1989), Eur. J. Biochem., 181, 357-361.
Organisms: Saccharomyces cerevisiae
Substrates and products: succinate semialdehyde + NADP+ + H2O -> succinate + NADPH + H+
Cofactors: NAD+

Vissers, S.; Andre, B.; Muyldermans, F.; Grenson, M. Induction of the 4-aminobutyrate and urea-catabolic pathways in Saccharomyces cerevisiae (1990), Eur. J. Biochem., 187, 611-616.
Organisms: Saccharomyces cerevisiae
Substrates and products: succinate semialdehyde + NADP+ + H2O -> succinate + NADPH + H+

Lutke-Eversloh, T.; Steinbuchel, A. Biochemical and molecular characterization of a succinate semialdehyde dehydrogenase involved in the catabolism of 4-hydroxybutyric acid in Ralstonia eutropha (1999), FEMS Microbiol. Lett., 181, 63-71.
Organisms: Cupriavidus necator
Protein: gabD (Q9RBF6)
Natural substrates and products: succinate semialdehyde + NADP+ + H2O -> succinate + NADPH + H+ (involved in the degradation of gamma-aminobutyrate)
Substrates and products: succinate semialdehyde + NADP+ + H2O -> succinate + NADPH + H+
Cofactors: NAD+; NADP+
Specific activity: 0.0038 µmol/min/mg (H16-strain, coenzyme NAD+); 0.0097 µmol/min/mg (SK4580-strain, coenzyme NAD+); 0.0105 µmol/min/mg (HF39-strain, coenzyme NAD+); 0.0172 µmol/min/mg (SHF3-strain, coenzyme NAD+); 0.0235 µmol/min/mg (SK4580-strain, coenzyme NADP+); 0.0253 µmol/min/mg (H16-strain, coenzyme NADP+); 0.0319 µmol/min/mg (SK4575-strain, coenzyme NAD+); 0.0355 µmol/min/mg (SK4575-strain, coenzyme NADP+); 0.0409 µmol/min/mg (HF39-strain, coenzyme NADP+); 0.0457 µmol/min/mg (SHF3-strain, coenzyme NADP+)
pH optimum: 11 (in 50 mM glycine-NaOH buffer)
Temperature optimum: 31 °C
Thermal stability: 50 °C (10 min incubation, stable up to)
Cloning: gabD gene cloned, expression in Escherichia coli

Saehuan, C.; Rojanarata, T.; Wiyakrutta, S.; McLeish, M.J.; Meevootisom, V. Isolation and characterization of a benzoylformate decarboxylase and a NAD+/NADP+-dependent benzaldehyde dehydrogenase involved in D-phenylglycine metabolism in Pseudomonas stutzeri ST-201 (2007), Biochim. Biophys. Acta, 1770, 1585-1592.
Organisms: Pseudomonas stutzeri, Pseudomonas stutzeri ST-201
Natural substrates and products: benzaldehyde + NAD+ + H2O -> benzoate + NADH + H+ [Pseudomonas stutzeri, Pseudomonas stutzeri ST-201]
Substrates and products: benzaldehyde + NADP+ + H2O -> benzoate + NADPH + H+ (weaker reaction compared to NAD+) [Pseudomonas stutzeri, Pseudomonas stutzeri ST-201]
Cofactors: NAD+ (preferred cofactor) [Pseudomonas stutzeri]; NADP+ (NAD+ is preferred over NADP+) [Pseudomonas stutzeri]
KM: 0.0069 mM for benzaldehyde (in the presence of NADP+, at 25°C and pH 8.5) [Pseudomonas stutzeri]; 0.0071 mM for benzaldehyde (in the presence of NAD+, at 25°C and pH 8.5) [Pseudomonas stutzeri]; 0.997 mM for NAD+ (in the presence of benzaldehyde, at 25°C and pH 8.5) [Pseudomonas stutzeri]; 6.14 mM for NADP+ (in the presence of benzaldehyde, at 25°C and pH 8.5) [Pseudomonas stutzeri]
kcat: 6.4 s-1 for benzaldehyde (in the presence of NADP+, at 25°C and pH 8.5) [Pseudomonas stutzeri]; 40 s-1 for NADP+ (in the presence of benzaldehyde, at 25°C and pH 8.5) [Pseudomonas stutzeri]; 57 s-1 for benzaldehyde (in the presence of NAD+, at 25°C and pH 8.5) [Pseudomonas stutzeri]; 176 s-1 for NAD+ (in the presence of benzaldehyde, at 25°C and pH 8.5) [Pseudomonas stutzeri]
Cloning: expressed in Escherichia coli BL21(DE3) cells [Pseudomonas stutzeri]
Purification: ammonium sulfate fractionation, phenyl-Sepharose column chromatography, and Q-Sepharose column chromatography [Pseudomonas stutzeri]
Names used: NAD+/NADP+-dependent benzaldehyde dehydrogenase [Pseudomonas stutzeri]

Yeung, C.K.; Yep, A.; Kenyon, G.L.; McLeish, M.J. Physical, kinetic and spectrophotometric studies of a NAD(P)-dependent benzaldehyde dehydrogenase from Pseudomonas putida ATCC 12633 (2008), Biochim. Biophys. Acta, 1784, 1248-1255.
Organisms: Pseudomonas putida
Protein: strain ATCC 12633
Natural substrates and products: benzaldehyde + NAD+ + H2O => benzoate + NADH + H+ (mandelate pathway); benzaldehyde + NADP+ + H2O => benzoate + NADPH + 2 H+ (mandelate pathway)
Substrates and products: 3-chlorobenzaldehyde + NAD+ + H2O -> 3-chlorobenzoate + NADH + 2 H+; 3-hydroxy-benzaldehyde + NAD+ + H2O -> 3-hydroxybenzoate + NADH + H+ (good substrate); 3-hydroxybenzaldehyde + NAD+ + H2O -> 3-hydroxybenzoate + NADH + 2 H+; 4-chloro-benzaldehyde + NAD+ + H2O -> 4-chlorobenzoate + NADH + H+ (good substrate); 4-chlorobenzaldehyde + NAD+ + H2O -> 4-chlorobenzoate + NADH + 2 H+; benzaldehyde + NAD+ + H2O -> benzoate + NADH + H+; benzaldehyde + NADP+ + H2O -> benzoate + NADPH + H+ (weak reaction); cyclohexanal + NAD+ + H2O -> cyclohexanecarboxylic acid + NADH + H+ (good substrate); cyclohexanal + NAD+ + H2O -> ? + NADH + 2 H+; heptanal + NAD+ + H2O -> heptanoate + NADH + H+ (good substrate); hexanal + NAD+ + H2O -> hexanoate + NADH + H+ (good substrate); hexanal + NAD+ + H2O -> hexanoate + NADH + 2 H+; no activity with 2-chlorobenzaldehyde, 3-chlorobenzaldehyde, and acetaldehyde; no activity is observed with 2-chlorobenzaldehyde; the 3- and 4-chloro substituents as well as the 3-hydroxy substituent are all electron withdrawing. All these compounds show a reduction in reaction velocity from that of the unsubstituted benzaldehyde; octanal + NAD+ + H2O -> octanoate + NADH + H+ (good substrate); pentanal + NAD+ + H2O -> pentanoate + NADH + H+ (good substrate); pentanal + NAD+ + H2O -> pentanoate + NADH + 2 H+; phenylacetaldehyde + NAD+ + H2O -> phenylacetate + NADH + H+
Cofactors: NAD+; NAD+ (preferred cofactor); NADP+; NADP+ (less active with NADP+ compared to NAD+)
Activators (+): dithiothreitol (necessary both to maintain the activity of BADH and to prevent oligimerization of the enzyme)
KM: 0.011 mM for benzaldehyde (recombinant wild type enzyme, in the presence of NADP+, TAPS buffer, at pH 8.5, at 30°C); 0.011 mM for benzaldehyde (His-tagged BADH, cosubstrate NADP+); 0.013 mM for benzaldehyde (native wild type enzyme, in the presence of NADP+, TAPS buffer, at pH 8.5, at 30°C); 0.013 mM for benzaldehyde (wild-type BADH, cosubstrate NADP+); 0.033 mM for benzaldehyde (native wild type enzyme, in the presence of NAD+, TAPS buffer, at pH 8.5, at 30°C); 0.033 mM for benzaldehyde (wild-type BADH, cosubstrate NAD+); 0.035 mM for benzaldehyde (recombinant wild type enzyme, in the presence of NAD+, TAPS buffer, at pH 8.5, at 30°C); 0.035 mM for benzaldehyde (His-tagged BADH, cosubstrate NAD+); 0.111 mM for NAD+ (recombinant wild type enzyme, in TAPS buffer, at pH 8.5, at 30°C); 0.111 mM for NAD+ (His-tagged BADH, cosubstrate benzaldehyde); 0.134 mM for NAD+ (native wild type enzyme, in TAPS buffer, at pH 8.5, at 30°C); 0.134 mM for NAD+ (wild-type BADH, cosubstrate benzaldehyde); 0.22 mM for NADP+ (native wild type enzyme, in TAPS buffer, at pH 8.5, at 30°C); 0.22 mM for NADP+ (wild-type BADH, cosubstrate benzaldehyde); 0.287 mM for NADP+ (recombinant wild type enzyme, in TAPS buffer, at pH 8.5, at 30°C); 0.287 mM for NADP+ (His-tagged BADH, cosubstrate benzaldehyde)
kcat: 17 s-1 for NADP+ (native wild type enzyme, in TAPS buffer, at pH 8.5, at 30°C); 17 s-1 for NADP+ (wild-type BADH); 21 s-1 for NADP+ (His-tagged BADH); 21.1 s-1 for NADP+ (recombinant wild type enzyme, in TAPS buffer, at pH 8.5, at 30°C); 56 s-1 for NAD+ (wild-type BADH); 56.8 s-1 for NAD+ (native wild type enzyme, in TAPS buffer, at pH 8.5, at 30°C); 66 s-1 for NAD+ (recombinant wild type enzyme, in TAPS buffer, at pH 8.5, at 30°C); 66 s-1 for NAD+ (His-tagged BADH)
Specific activity: Good activity with several alternate substrates including the aromatic substrates, 4-chloro- and 3-hydroxy-benzaldehyde, as well as cyclohexanal. BADH is most active with medium chain aliphatic substrates such as pentanal and hexanal.The level of activity with aliphatic substrates drops off rapidly as the chain length decreased with very little activity (<0.1%) being observed with acetaldehyde.
Variants: C102A (mutant exhibits BADH activity between 50 and 75% that of the wild type enzyme); C103A (enzyme is inactive); C140A (mutant exhibits BADH activity between 50 and 75% that of the wild type enzyme); C140A (activity between 50 and 75% in comparison to wild-type); C220A (mutant exhibits BADH activity between 50 and 75% that of the wild type enzyme); C220A (activity between 50 and 75% in comparison to wild-type); C249A (inactive); C249A (activity between 50 and 75% in comparison to wild-type)
Subunits: dimer (in solution); dimer (2 * 45000, in solution, SDS-PAGE,)
Molecular weight: 45000 Da (2 * 45000, in solution, SDS-PAGE,); 47400 Da (calculated from amino acid sequence); 90000 Da (SDS-PAGE); 90000 Da (Dimer is determined by gel filtration whereas the molecular mass of the enzyme is calculated by comparison to the relative mobility of the standard proteins.)
pH optimum: 8.5 (assay at)
pH range: The pH profiles are bell-shaped indicating that two ionizable groups are involved in the catalytic mechanism.; 5-10 (KM value for NAD+ increases from 0.3 to 1 mM as the pH changes from pH 5 to 10. The pH profile data are obtained at a NAD+ concentration of 5 mM, essentially saturating across the entire pH range. Similarly, data for the NADP+ pH profile are obtained at 10 mM NADP+)
Temperature optimum: 30 °C (assay at)
pH stability: 5-10 (the Km value for NAD+ increases from 0.3 to 1 mM as the pH changes from pH 5 to 10)
Stability: dithiothreitol is necessary both to maintain the activity of BADH and to prevent oligimerization of the enzyme
Storage: Addition of 2 mM DTT to both stacking and resolving gels results in a decrease in the protein laddering effect, and both BADH and BADH-His are present as near-homogeneous species.
Cloning: expressed in Escherichia coli strain BL21(DE3)pLysS; Protein expression in Escherichia coli strain JM109. Single colonies are picked and the DNA is isolated and screened for the desired mutation either by restriction analysis (C103A and C249A) or by sequencing (C140A and C220A). The overall fidelity of the PCR amplification and the presence of the desired mutations are confirmed by sequencing. The plasmids containing the mutated genes are then transformed into Escherichia coli strain BL21(DE3)pLysS for protein expression.
Purification: Ni2+-agarose chromatography; Purification of his-tagged proteins by using a standard Ni2+-agarose chromatography protocol.
Names used: BADH; NAD(P)+-dependent benzaldehyde dehydrogenase; NAD(P)-dependent benzaldehyde dehydrogenase

Jaeger, M.; Rothacker, B.; Ilg, T. Saturation transfer difference NMR studies on substrates and inhibitors of succinic semialdehyde dehydrogenases (2008), Biochem. Biophys. Res. Commun., 372, 400-406.
Organisms: Drosophila melanogaster
Substrates and products: only the aldehyde forms and not the gem-diol forms of the specific substrate succinic semialdehyde , of selected aldehyde substrates, and of the inhibitor 3-tolualdehyde bind to the enzyme. Residue cysteine311 is crucial for their discrimination; succinate semialdehyde + NADP+ + H2O -> succinate + NADPH + 2 H+
Cofactors: NAD+ (higher activity in the presence of NAD+ than in the presence of NADP+); NADP+ (higher activity in the presence of NAD+ than in the presence of NADP+)
Inhibitors (-): 3-tolualdehyde (only the aldehyde forms and not the gem-diol forms of the inhibitor 3-tolualdehyde bind to the enzyme)
Variants: C311A (mutant is still soluble but unable to catalyze succinate semialdehyde oxidation. Mutation leads to an inactive product binding both succinate semialdehyde aldehyde and gem-diol)

Fuhrer, T.; Chen, L.; Sauer, U.; Vitkup, D. Computational prediction and experimental verification of the gene encoding the NAD+/NADP+-dependent succinate semialdehyde dehydrogenase in Escherichia coli (2007), J. Bacteriol., 189, 8073-8078.
Organisms: Escherichia coli, Escherichia coli BW25113
Substrates and products: succinate semialdehyde + NADP+ + H2O -> succinate + NADPH + H+ [Escherichia coli, Escherichia coli BW25113]
Cofactors: NADP+ (GabD dehydrogenase is specific for NADP+) [Escherichia coli]
Activators (+): gamma-aminobutyrate (induces GabD dehydrogenase) [Escherichia coli]
Variants: gabD knockout mutant has a limited capacity to metabolize gamma-aminobutyrate [Escherichia coli]
Cloning: overexpressed as His-tagged GabD [Escherichia coli]
Purification: His-tagged GabD dehydrogenase purified from cell extracts with HiTrap affinity columns [Escherichia coli]
Application: the NADP+-dependent succinate semialdehyde dehydrogenase activity encoded by gabD appears to be important for nitrogen metabolism under N limitation conditions [Escherichia coli]
Names used: GabD dehydrogenase [Escherichia coli]; SSADH [Escherichia coli]; succinate semialdehyde dehydrogenase [Escherichia coli]

Mayer, J.; Cook, A.M. Homotaurine metabolized to 3-sulfopropanoate in Cupriavidus necator H16: enzymes and genes in a patchwork pathway (2009), J. Bacteriol., 191, 6052-6058.
Organisms: Cupriavidus necator
Protein: gabD1 (Q0K2K1)
Natural substrates and products: 3-sulfopropanal + NAD(P)+ + H2O -> 3-sulfopropanoate + NAD(P)H + 2 H+; succinate semialdehyde + NAD(P)+ + H2O -> succinate + NAD(P)H + 2 H+
Substrates and products: succinate semialdehyde + NAD+ + H2O <=> succinate + NADH + H+
Activators (+): 4-aminobutyrate (induction during growth with 4-aminobutyrate (GABA))
KM: 0.041 mM for 3-sulfopropanal (Km apparent value); 0.23 mM for NAD+ (Km apparent value); 0.35 mM for NADP+ (Km apparent value)
Specific activity: specific activity of 0.3 mkat/kg protein is detected in crude cell extracts of Cupriavidus necator grown with ammonium as the sole nitrogen source, substrate is sulfopropanal and NADP+; specific activity of 0.5 mkat/kg protein is detected in crude cell extracts of Cupriavidus necator grown with ammonium as the sole nitrogen source, substrate is succinale semialdehyde and NAD+; specific activity of 0.5 mkat/kg protein is detected in crude cell extracts of Cupriavidus necator grown with ammonium as the sole nitrogen source, substrate is succinale semialdehyde and NADP+; specific activity of 0.6 mkat/kg protein is detected in crude cell extracts of Cupriavidus necator grown with ammonium as the sole nitrogen source, substrate is sulfopropanal and NAD+; specific activity of 0.7 mkat/kg protein is detected in crude cell extracts of Cupriavidus necator grown with 4-aminobutyrate as the sole nitrogen source, substrate is succinale semialdehyde and NADP+; specific activity of 10 mkat/kg protein is detected in crude cell extracts of Cupriavidus necator grown with homotaurine as the sole nitrogen source, substrate is sulfopropanal and NADP+; specific activity of 2.5 mkat/kg protein is detected in crude cell extracts of Cupriavidus necator grown with 4-aminobutyrate as the sole nitrogen source, substrate is sulfopropanal and NADP+; specific activity of 3 mkat/kg protein is detected in crude cell extracts of Cupriavidus necator grown with 4-aminobutyrate as the sole nitrogen source, substrate is sulfopropanal and NAD+; specific activity of 5 mkat/kg protein is detected in crude cell extracts of Cupriavidus necator grown with homotaurine as the sole nitrogen source, substrate is sulfopropanal and NAD+; specific activity of 5.0 mkat/kg protein is detected in crude cell extracts of Cupriavidus necator grown with 4-aminobutyrate as the sole nitrogen source, substrate is succinale semialdehyde and NAD+; specific activity of 7.0 mkat/kg protein is detected in crude cell extracts of Cupriavidus necator grown with homotaurine as the sole nitrogen source, substrate is succinale semialdehyde and NADP+; specific activity of 7.3 mkat/kg protein is detected in crude cell extracts of Cupriavidus necator grown with homotaurine as the sole nitrogen source, substrate is succinale semialdehyde and NAD+
Function: metabolism (GABA metabolism)
Expression: up-regulated (transcript is detected inducibly in both homotaurine and GABA-grown cells)
Source tissue: cell culture
Subunits: homodimer
Molecular weight: 49000 Da (SDS-PAGE)
pH range: 8-10.5 (specific activity increases steadily to a broad optimum)
pH stability: 4.5 (enzyme is almost inactive)
Stability: enzyme is labile (50% loss of activity overnight) but can be largely stabilized (in crude extract only) by the addition of 10 mM dithiothreitol 1.2.1.16
Purification: by ammonium sulfate precipitation and anion exchange chromatography and gel filtration
Names used: 3-sulfopropanal dehydrogenase; GabD1; NAD(P)+-coupled 3-sulfopropanal dehydrogenase; succinate-semialdehyde dehydrogenase; sulfopropanal dehydrogenase